L-threonine biosynthesis in Methylobacillus flagellatus (strain ATCC 51484 / DSM 6875 / VKM B-1610 / KT)

Class: Amino-acid biosynthesis

Sub-pathway: L-threonine from L-aspartate
Step 4 of 5: Homoserine kinase, gene thrB (Mfla_0361), UniProt Q9RAM6, EC 2.7.1.39
  L-homoserine + ATP = O-phospho-L-homoserine + ADP + H(+) [RHEA:13985]
